Anti-hepatitis B virus mechanism of dopamine
Dopamine Inhibits the Expression of Hepatitis B Virus Surface and e Antigens by Activating the JAK/STAT Pathway and Upregulating Interferon-stimulated Gene 15 Expression. Xiaoquan Liu, et al. J Clin Transl Hepatol. 2024 May 28;12(5). PMC11106351, F9

Dopamine inhibits hepatitis B virus surface and e antigen (HBsAg and HBeAg) expression through increasing ISG15 expression via JAK/STAT pathway activation. rcDNA, relaxed circular DNA; cccNDA, covalently closed circular DNA; pgRNA, pregenomic RNA; JAK, Janus kinase; STAT, signal transducer and activator of transcription

Possible Homo sapiens genes, matched automatically to the figure's text: MYH7, LHB, STAT1, ISG15, DRD1
